Caption: NanoISD – A nanoscale activator of the cGAS/STING pathway. NanoISD is fabricated via the self-assembly of an optimized interferon stimulatory DNA (ISD) sequence in complex with endosome-destabilizing polymer nanoparticles. (A) Chemical composition of poly[(DMAEMA)-block-(PAA-co-DMAEMA-co-BMA)] (D-PDB). (B) Schematic representation of NanoISD activating cytosolic cGAS by evading major deoxyribonuclease and mediating cellular uptake and endosomal escape. (C) Design variables explored for DNA/polymer complexes include N/P charge ratio, dsDNA length, and degree and location of phosphorothioate backbone modifications.
Paper: Pharmacological Activation of cGAS for Cancer Immunotherapy. Kyle M. Garland, et al. Front Immunol. 2021;12:753472. PMC8662543, F1
Pathway figure: Pharmacological Activation of cGAS for Cancer Immunotherapy
